naringenin biosynthetic gene cluster from Streptomyces clavuligerus ATCC 27064 (MIBiG BGC0001310)

Organism: Streptomyces clavuligerus ATCC 27064 (NCBI taxon 1901)
Biosynthetic class: PKS, Type III
Locus: CM000913.1, positions 6460418-6463122
Annotation: completeness unknown, quality questionable.

Compounds
- naringenin: C15H12O5, 272.0685 Da; SMILES C1C(OC2=CC(=CC(=C2C1=O)O)O)C3=CC=C(C=C3)O; bioactivity: antibacterial, cytotoxic; database ids pubchem:932

Genes, in cluster order
- p-mel (SCLAV_5491, EFG10558.1; 454 aa, + strand): Cytochrome P450. predicted role: biosynthetic, additional; domains p450
- rppA (SCLAV_5492, EFG10559.1; 351 aa, + strand): Type III PKS, putative chalcone synthase. predicted role: biosynthetic; domains Chal_sti_synt_N, Chal_sti_synt_C; EC 2.3.1.74

References: PMID 26553209